seed germination protein turnover (PWY-6018)

Organism: Pseudomonas aeruginosa PAO1
Source: PAMDB

Proteins:
Cytosol aminopeptidase (pepA, PA3831); aminopeptidase P proline aminopeptidase; X-Pro aminopeptidase (pepP, PA5224); hypothetical protein (PA3247); aminopeptidase N (pepN, PA3083); probable aminopeptidase pepB (PA2939)

Metabolites:
H2O